A KEGG ortholog group

## Reactions catalysed
* Hydroxymethylphosphonate <=> Formylphosphonate (R08865)

## Pathways
* Phosphonate and phosphinate metabolism (map00440)
* Biosynthesis of secondary metabolites (map01110)

The ortholog described above: D-3-phosphoglycerate dehydrogenase
KEGG ortholog K12906
Symbol: phpE

## References
* Blodgett JA et al. Unusual transformations in the biosynthesis of the antibiotic phosphinothricin tripeptide. Nat Chem Biol 3:480-5 (2007) doi:10.1038/nchembio.2007.9
